# MAP4K4 (mitogen-activated protein kinase kinase kinase kinase 4)

Organism: Homo sapiens
Source: PhosphoSitePlus regulatory sites

Modified sites with a known effect (2):
- T187 phosphorylation: RTVGRRNtFIGTPYW | domain Pkinase | function: enzymatic activity, induced | process: carcinogenesis, induced; cell growth, induced; cell adhesion, inhibited | note: increased networks of invading cells | PMID 12612079
- T191 phosphorylation: RRNTFIGtPYWMAPE | domain Pkinase | function: activity, induced; enzymatic activity, inhibited; phosphorylation | process: carcinogenesis, inhibited; cell growth, inhibited; cell adhesion, induced; signaling pathway regulation | note: pLATS1 at T1079; mostly blocked invasive response; Hippo pathway | PMID 12612079; 31792377

Protein type: EC 2.7.11.1; KINASE; Kinase, protein; Protein kinase, STE; Protein kinase, Ser/Thr (non-receptor)
UniProt: O95819
